Pathway: L-leucine biosynthesis
Organism: Escherichia coli O81 (strain ED1a)

Class: Amino-acid biosynthesis

Sub-pathway: L-leucine from 3-methyl-2-oxobutanoate
Step 1 of 4: 2-isopropylmalate synthase, gene leuA (ECED1_0074), UniProt B7MNT2, EC 2.3.3.13
  3-methyl-2-oxobutanoate + acetyl-CoA + H2O = (2S)-2-isopropylmalate + CoA + H(+) [RHEA:21524]
  Cofactors: Mn(2+)
  Location: Cytoplasm
  Function: Catalyzes the condensation of the acetyl group of acetyl-CoA with 3-methyl-2-oxobutanoate (2-ketoisovalerate) to form 3-carboxy-3-hydroxy-4-methylpentanoate (2-isopropylmalate).
  Evidence for the pathway: by sequence model
Step 2 of 4: 3-isopropylmalate dehydratase large subunit, gene leuC (ECED1_0072), UniProt B7MNT0, EC 4.2.1.33
  (2R,3S)-3-isopropylmalate = (2S)-2-isopropylmalate [RHEA:32287]
  Cofactors: [4Fe-4S] cluster
  Evidence for the pathway: by sequence model
Step 2 of 4: 3-isopropylmalate dehydratase small subunit, gene leuD (ECED1_0071), UniProt B7MNS9, EC 4.2.1.33
  (2R,3S)-3-isopropylmalate = (2S)-2-isopropylmalate [RHEA:32287]
  Function: Catalyzes the isomerization between 2-isopropylmalate and 3-isopropylmalate, via the formation of 2-isopropylmaleate.
  Evidence for the pathway: by sequence model
